Mitophagy
Homo sapiens pathway, WikiPathways WP5636

KEGG pathway map04137 was used as a reference pathway. Mitochondria are the organelles controlling cellular energy levels. Mitophagy refers to the selective autophagic process for mitochondria, preventing programmed cell death. Damaged mitochondria trigger PINK1-Parkin mediated mitophagy. In healthy mitochondria, PINK1 is imported via the TOM/TIM complexes and is degraded. The import through TIM fails when the mitochondria are damaged and lose membrane potential, causing PINK1 to accumulate inside the outer mitochondrial membrane. Accumulated PINK1 recruits and activates the protein Parkin, which ubiquitinates outer mitochondrial membrane proteins tagging the mitochondria for degradation. Furthermore, Parkin promotes mitochondrial fragmentation by ubiquitinating fusion factors, shifting the balance toward fission. ER stress can also recruit Parkin. There are two ways mitochondria are recognized by autophagy receptors including LC3 on the forming autophagosome: SLR (ubiquitin-dependent) pathway: recognition of Parkin generated ubiquitin chains; Non-SLR (ubiquitin-independent) pathway: direct mitochondrial stress signals including hypoxia- or Gq-related signaling. Finally, the autophagosome fuses with lysosome for degradation of the mitochondria and the transport is regulated by endosomal Rab cycles. Rab GTPases cycle between active (GTP-bound) and inactive (GDP-bound) states to control maturation of the vesicle and fusion along microtubules. Therefore, ensuring efficient transport of the autophagosome to the lysosome and clearance of damaged mitochondria.

Steps of the pathway (the order is not curated; it follows the arrows of the diagram):
1. SMURF1:ARIH1:SIAH1:MARCHF5:HUWE1:MUL1:AMFR:TRAF2 complex -> MFN1:MFN2:RHOT1:RHOT2:FKBP8:TOMM70 {U} complex
2. MFN1:MFN2:RHOT1:RHOT2:FKBP8:TOMM70 {U} complex -> CALCOCO2 {P}:SQSTM1 {P}:TAX1BP1:OPTN {P}:NBR1 complex
3. CALCOCO2 {P}:SQSTM1 {P}:TAX1BP1:OPTN {P}:NBR1 complex -> LC3 (MAP1LC3A)
4. LC3 (MAP1LC3A) -> [Autophagy] [phagophore]
5. Misfolding proteins mtDNA mutation Depolarization -> PINK1 (dashed line)
6. PINK1 -> BECN1:BECN2 complex
7. PINK1 -> SIAH1
8. PINK1 -> ARIH1
9. PINK1 -> PRKN {P}
10. PINK1 -> TOMM70:TOMM7:TOMM20:TOMM40 complex
11. PINK1 -> BCL2L1 {P} [mitochondria]
12. BECN1:BECN2 complex -> [Autophagy] (dashed line)
13. PRKN {P} -> MFN1:MFN2:RHOT1:RHOT2:FKBP8:TOMM70 {U} complex
14. PRKN {P} -| MFN2 {U} [mitochondria]
15. MFN2 {U} [mitochondria] -> VCP
16. VCP -> [Fission] (dashed line)
17. BCL2L1 {P} [mitochondria] -| [Apoptosis] [mitochondria]
18. BCL2L1 {P} [mitochondria] -| PGAM5 [mitochondria]
19. TBK1 -> SQSTM1 {P}
20. TBK1 -> CALCOCO2 {P}
21. TBK1 -> OPTN {P}
22. USP8 [mitochondria] -> PRKN {P}
23. AMBRA1 [mitochondria] -> HUWE1
24. AMBRA1 [mitochondria] -> PINK1
25. (USP15, USP30) -| MFN1:MFN2:RHOT1:RHOT2:FKBP8:TOMM70 {U} complex
26. Hypoxia Deporalization -> PGAM5 [mitochondria] (dashed line)
27. Hypoxia -| CSNK2A1:SRC:CSNK2A2:CSNK2A3 complex (dashed line)
28. Hypoxia -> ULK1 [mitochondria] (dashed line)
29. CSNK2A1:SRC:CSNK2A2:CSNK2A3 complex -| FUNDC1 {P} [mitochondria] (inhibited by PGAM5 [mitochondria])
30. ULK1 [mitochondria] -> FUNDC1 {P} [mitochondria]
31. ULK1 [mitochondria] -> BNIP3 {P} [mitochondria]
32. ULK1 [mitochondria] -> BNIP3L {P} [mitochondria]
33. FUNDC1 {P}:BNIP3 {P}:BNIP3L {P}:BCL2L13:FKBP8:MUL1:SAMM50:PHB2:NLRX1:MTX1 complex -> LC3 (MAP1LC3A)
34. EIF2AK3 [er (stress)] -> EIF2S1 {P}
35. EIF2S1 {P} -> ATF4
36. ATF4 -> PRKN (inhibited by JUN)
37. MAPK8:MAPK9:MAPK10 complex -> JUN
38. KRAS [nucleus] -> HIF1A [nucleus] (dashed line)
39. (E2F1, HIF1A) -> BNIP3 [nucleus] + Agonistic binding + Indirect agonistic binding (inhibited by NFkB [nucleus]; with Equal compound; this step inhibits Antagonistic binding)
40. BNIP3 [nucleus] is linked to BNIP3 {P} [mitochondria]
41. Hypoxia -> HIF1A [nucleus] (dashed line)
42. Hypoxia -> SP1 [nucleus] (dashed line)
43. Hypoxia -> FOXO3 [nucleus] (dashed line)
44. FOXO3 [nucleus] -> CITED2 [nucleus]
45. CITED2 [nucleus] -| BNIP3L [nucleus]
46. BNIP3L [nucleus] is linked to BNIP3L {P} [mitochondria]
47. (SP1, p53) -> BNIP3L [nucleus]
48. Gq signaling -> p53 [nucleus] (dashed line)
49. Parkin [nucleus] -> (MITF, TFEB, TFE3) (dashed line)
50. (MITF, TFEB, TFE3) -> Lysosome biogenesis ([Autophagy]) (dashed line)
51. FIS1 -> TBC1D15:TBC1D17 complex
52. TBC1D15:TBC1D17 complex -> RAB7A:RAB7B {GDP} complex
53. RAB7A:RAB7B {GDP} complex -> CCZ1
54. CCZ1 -> RAB7A:RAB7B {GTP} complex
55. RAB7A:RAB7B {GTP} complex -> LC3 (MAP1LC3A) (catalysed by ATG9B:ATG9A complex; dashed line)
56. RAB7A:RAB7B {GTP} complex -> TBC1D15:TBC1D17 complex
57. RABGEF1 -> RAB5A:RAB5B:RAB5C {GTP} complex
58. RAB5A:RAB5B:RAB5C {GTP} complex -> MON1
59. MON1 -> RAB5A:RAB5B:RAB5C {GDP} complex
60. RAB5A:RAB5B:RAB5C {GDP} complex -> RABGEF1

Gene products (77): EIF2AK3, PRKN, MFN2, MAP1LC3A, RABGEF1, VCP, ATG9B, CSNK2A1, TBC1D15, FUNDC1, BNIP3, ATF4, MITF, JUN, SMURF1, BCL2L1, TBK1, USP15, OPA1, ARIH1, PGAM5, USP8, FIS1, SIAH1, SRC, MARCHF5, MAPK8, HUWE1, ULK1, MUL1, AMBRA1, TOMM70, AMFR, CALCOCO2, TOMM7, USP30, SQSTM1, PINK1, MFN1, TOMM20, TRAF2, RHOT1, RHOT2, TOMM40, FKBP8, TAX1BP1, BECN1, OPTN, NBR1, BNIP3L, BCL2L13, SAMM50, PHB2, NLRX1, MTX1, EIF2S1, KRAS, E2F1, HIF1A, SP1, CITED2, FOXO3, TFEB, TFE3, RAB7A, RAB7B, RAB5A, RAB5B, RAB5C, TBC1D17, CCZ1, BECN2, CSNK2A2, CSNK2A3, ATG9A, MAPK9, MAPK10

Linked pathways: Fission; Autophagy; Apoptosis
Diagram labels: Ubiquitin E3 ligases; Legend; Ubiquitinated; Phosphorylated; GDP; Complex bound to GDP; Complex bound to GTP; GTP; Pathway; Sequestome-like (SLR) receptor; Outer membrane protein; Phagophore; Fusion factors; Non-SLR type receptor; ER (stress); Endosomal Rab cycles; In cardiac cells; Nucleus; In tumor cells
References:
- (2023) Mitophagy - animal - Reference pathway https://www.kegg.jp/pathway/map04137. URL https://www.genome.jp/entry/map04137
- Arena G et al. (2017) PINK1 in the limelight: multiple functions of an eclectic protein in human health and disease. J Pathol. PMID 27701735
- Shirihai OS et al. (2015) How mitochondrial dynamism orchestrates mitophagy. Circ Res. PMID 25999423
- Roberts RF et al. (2016) Defending the mitochondria: The pathways of mitophagy and mitochondrial-derived vesicles. Int J Biochem Cell Biol. PMID 27443527
- Hamacher-Brady A et al. (2016) Mitophagy programs: mechanisms and physiological implications of mitochondrial targeting by autophagy. Cell Mol Life Sci. PMID 26611876
- Yamano K et al. (2016) The ubiquitin signal and autophagy: an orchestrated dance leading to mitochondrial degradation. EMBO Rep. PMID 26882551
- Yamaguchi O et al. (2016) Receptor-mediated mitophagy. J Mol Cell Cardiol. PMID 27021519
- Durcan TM et al. (2015) The three 'P's of mitophagy: PARKIN, PINK1, and post-translational modifications. Genes Dev. PMID 25995186
- Pickrell AM et al. (2015) The roles of PINK1, parkin, and mitochondrial fidelity in Parkinson's disease. Neuron. PMID 25611507